Relations of Homo sapiens ANKRD12 in PhosphoSitePlus, through Pathway Commons

ANKRD12 has its phosphorylation controlled by CHEK1 [PMID 21851590].